Curated chemical-gene interactions, Comparative Toxicogenomics Database
Organism: Rattus norvegicus

The compound results in increased expression of protein:
- Cyp1a1, Cyp1a2 (PMID 8685904)

The compound binds to protein:
- Ahr (PMID 8685904)

Interactions in context:
- the compound inhibits the reaction [Tetrachlorodibenzodioxin binds to AHR protein] (PMID 8685904)

Compound: 2,3-diaminotoluene (MeSH C100420)
